Equation: ATP + H2O = ADP + phosphate + H(+)
Participants:
- ATP [ATP(4−)]: CHEBI:30616; formula C10H12N5O13P3, charge -4; SMILES Nc1ncnc2c1ncn2[C@@H]1O[C@H](COP(=O)([O-])OP(=O)([O-])OP(=O)([O-])[O-])[C@@H](O)[C@H]1O
- H2O [water]: CHEBI:15377; formula H2O, charge 0; SMILES O
- ADP [ADP(3−)]: CHEBI:456216; formula C10H12N5O10P2, charge -3; SMILES Nc1ncnc2c1ncn2[C@@H]1O[C@H](COP(=O)([O-])OP(=O)([O-])[O-])[C@@H](O)[C@H]1O
- phosphate [hydrogenphosphate]: CHEBI:43474; formula HO4P, charge -2; SMILES O=P([O-])([O-])O
- H(+) [hydron]: CHEBI:15378; formula H, charge 1; SMILES [H+]
Reaction SMILES (left to right): NC1=NC=NC2=C1N=CN2[C@@H]1O[C@H](COP(=O)([O-])OP(=O)([O-])OP(=O)([O-])[O-])[C@@H](O)[C@H]1O.[H]O[H]>>NC1=NC=NC2=C1N=CN2[C@@H]1O[C@H](COP(=O)([O-])OP(=O)([O-])[O-])[C@@H](O)[C@H]1O.O=P([O-])([O-])O.[H+]
Status: approved, chemically balanced.
Specific form of: a ribonucleoside 5'-triphosphate + H2O = a ribonucleoside 5'-diphosphate + phosphate + H(+) (RHEA:23680)

- Thermotoga maritima (strain ATCC 43589 / DSM 3109 / JCM 10099 / NBRC 100826 / MSB8): rgy (O51934; experimental; PMID:18614530); rho (P38527; by sequence model); ruvB (Q56313; experimental; PMID:11478862, PMID:8626340); priA (Q9WY22; by sequence model); recG (Q9WY48; by similarity); rad50 (Q9X1X1; experimental; PMID:25349191, PMID:21458667)
- Thermus thermophilus: ruvB (Q56214; experimental; PMID:8626340)
- Thermus thermophilus (strain ATCC 27634 / DSM 579 / HB8): rho (Q5SJE9; by sequence model); ruvB (Q5SL87; experimental; PMID:10485292); dnaA (Q9X9D5; experimental; PMID:10835275)
- Thermus thermophilus (strain ATCC BAA-163 / DSM 7039 / HB27): ruvB (P61537; by sequence model); soj (Q72H90; experimental; PMID:15635448)
- Tick-borne encephalitis virus European subtype (strain Neudoerfl) (NEUV) (Neudoerfl virus): (P14336; experimental; PMID:35987382)
- Trypanosoma brucei brucei (strain 927/4 GUTat10.1): XPB-R (Q381F9; by similarity); PIF4 (Q381V6; by similarity); PIF3 (Q383A1; by similarity); PIF2 (Q384Y0; experimental; PMID:19646907); PIF1 (Q384Y1; experimental; PMID:20042610); PIF6 (Q38CE9; by similarity); Tb09.160.3270 (Q38F76); PIF7 (Q57YG0; by similarity); XPB (Q580W5; by similarity); PIF5 (Q580X6; experimental; PMID:19779567); REH2 (Q581T1; experimental; PMID:19850921, PMID:31034523, PMID:26769962)
- Vaccinia virus (strain Western Reserve) (VACV) (Vaccinia virus (strain WR)): OPG084 (P12927; experimental; PMID:9573237)
- West Nile virus (strain NY-99) (WNV) (West Nile virus (strain NY-1999)): GP1 (Q9Q6P4; experimental; PMID:19474250)
- Xenopus laevis (African clawed frog): rad50.S (A0A1L8GVF0; by similarity); rad50.L (A0A1L8GXM0; by similarity); brip1.L (A0A8J1M587; by similarity); actg1 (A2BDB0; by similarity); ddx1 (A2VD92; physiological direction left-to-right; by similarity); dhx29 (A3KMI0; by sequence model); eif4a3-b (O42226; by similarity); actb (O93400; by similarity); wrn (O93530; experimental; PMID:9697700); actc1 (P04751; by similarity); act3 (P04752; by similarity); act2 (P10995; by similarity); vcp (P23787; experimental; PMID:2140770); an3 (P24346; by similarity); cftr (P26363; physiological direction left-to-right; by similarity); mcm4-b (P30664; physiological direction left-to-right; by similarity); mmcm3 (P49739); cct3 (P50143; by similarity); (P53505; by similarity); (P53506; by similarity); ddx6 (P54824; by similarity); mcm2 (P55861; physiological direction left-to-right; by similarity); mcm5-a (P55862; physiological direction left-to-right; by similarity); pif1 (Q0R4F1; by sequence model); smarcal1 (Q498E7; physiological direction left-to-right; by similarity); zmcm6-a (Q498J7); hells (Q4V835; physiological direction left-to-right; by similarity); atad3-a (Q58E76; physiological direction left-to-right; by similarity); mcm8 (Q5F310; experimental; PMID:15707891); mmcm6 (Q5FWY4); eif4a3-a (Q5U526; by similarity); dhx32 (Q5XH12); mcm4-a (Q5XK83; physiological direction left-to-right; by similarity); dhx9 (Q68FK8; by similarity); ddx55 (Q6AZV7; by similarity); xrcc5.L (Q6DDS9; physiological direction left-to-right; by similarity); fignl1 (Q6DDU8; by similarity); get3 (Q6GNQ1; by similarity); mcm9 (Q6NRM6; experimental; PMID:26215093); atad3-b (Q6PAX2; physiological direction left-to-right; by similarity); mcm5-b (Q6PCI7; physiological direction left-to-right; by similarity); bcs1l (Q7ZTL7; physiological direction left-to-right; by similarity); mcm7-b (Q7ZXB1; physiological direction left-to-right; by similarity); zmcm3 (Q7ZXZ0); zmcm6-b (Q7ZY18); ddx42 (Q7ZY47; by similarity); dna2 (Q8QHA5; experimental; PMID:10636853); ddx4 (Q91372; by similarity); mcm7-a (Q91876; physiological direction left-to-right; by similarity); hspa5 (Q91883; by similarity); rad51-b (Q91917; physiological direction left-to-right; by similarity); rad51-a (Q91918; physiological direction left-to-right; by similarity); ruvbl1 (Q9DE26; physiological direction left-to-right; by similarity); ruvbl2 (Q9DE27; physiological direction left-to-right; by similarity); blm (Q9DEY9; by similarity); ddx21-a (Q9DF35; physiological direction left-to-right; by similarity); ddx21-b (Q9DF36; physiological direction left-to-right; by similarity); deadsouth (Q9DGP9)
- Absidia glauca (Pin mould): ACT1 (P10982; by similarity); ACT2 (P26197; by similarity)
- Acanthamoeba castellanii (Amoeba): (P02578; by similarity)
- Acanthamoeba polyphaga mimivirus (APMV): MIMI_R290 (Q5UPX0); MIMI_L396 (Q5UQ46); MIMI_L540 (Q5UQ96); MIMI_L538 (Q5UQ98); MIMI_R458 (Q5UQD1); MIMI_R350 (Q5UQU2); MIMI_L377 (Q5UQW0); MIMI_R366 (Q5UR20); MIMI_L364 (Q5UR22); MIMI_R568 (Q5UR49); MIMI_R563 (Q7T6X3)
- Acaryochloris marina (strain MBIC 11017): ruvB (B0C2D5; by sequence model); kaiC (Q6L8L1; by sequence model)
- Acetabularia peniculus (Green alga) (Polyphysa peniculus): (P53491; by similarity)
- Achlya bisexualis (Water mold): (P26182; by similarity)
- Acholeplasma laidlawii (strain PG-8A): ruvB (A9NF62; by sequence model)
- Acidaminococcus fermentans (strain ATCC 25085 / DSM 20731 / CCUG 9996 / CIP 106432 / VR4): hgdC (P11568; curator inference; PMID:3691501, PMID:7607244)
- Acidithiobacillus ferridurans: recG (O50224; by similarity); rho (P52158; by sequence model)
- Acidothermus cellulolyticus (strain ATCC 43068 / DSM 8971 / 11B): ruvB (A0LUK5; by sequence model)
- Acidovorax sp. (strain JS42): ruvB (A1WC30; by sequence model)
- Acinetobacter baumannii (strain AB0057): ruvB (B7I5A9; by sequence model)
- Acinetobacter baumannii (strain AB307-0294): ruvB (B7GYB5; by sequence model)
- Acinetobacter baumannii (strain ACICU): ruvB (B2HWT3; by sequence model)
- Acinetobacter baumannii (strain ATCC 17978 / DSM 105126 / CIP 53.77 / LMG 1025 / NCDC KC755 / 5377): ruvB (A3M7W1; by sequence model)
- Acinetobacter baumannii (strain AYE): ruvB (B0VDI5; by sequence model)
- Acinetobacter baumannii (strain SDF): ruvB (B0VT89; by sequence model)
- Acinetobacter baylyi (strain ATCC 33305 / BD413 / ADP1): ruvB (Q6F991; by sequence model)
- Actinobacillus pleuropneumoniae serotype 5b (strain L20): ruvB (A3MZ06; by sequence model)
- Actinobacillus succinogenes (strain ATCC 55618 / DSM 22257 / CCUG 43843 / 130Z): rhlB (A6VKC3; by sequence model); ruvB (A6VQA3; by sequence model)
- Adeno-associated virus 2 (isolate Srivastava/1982) (AAV-2): Rep68 (P03132); Rep40 (Q89269)
- Aedes aegypti (Yellowfever mosquito) (Culex aegypti): ACT-1 (P49128; by similarity); pont (Q0IFL2; by similarity); spn-E (Q16JS8); rept (Q16TA2; by similarity); AAEL008960 (Q16X92; by sequence model)
- Aedes albopictus densovirus (isolate Boublik/1994) (AalDNV): NS1 (Q90185; by similarity)
- Aedes densonucleosis virus (strain GKV 002 002) (Aedes densovirus): NS1 (P27454; by similarity)
- Aeromonas hydrophila subsp. hydrophila (strain ATCC 7966 / DSM 30187 / BCRC 13018 / CCUG 14551 / JCM 1027 / KCTC 2358 / NCIMB 9240 / NCTC 8049): rhlB (A0KEG9; by sequence model); ruvB (A0KPA2; by sequence model)
- Aeromonas salmonicida (strain A449): ruvB (A4SJ26; by sequence model); rhlB (A4STJ7; by sequence model)
- Aeropyrum pernix (strain ATCC 700893 / DSM 11879 / JCM 9820 / NBRC 100138 / K1): pan (Q9YAC7; physiological direction left-to-right; by sequence model); rgy2 (Q9YC75; by sequence model); rgy1 (Q9YCB6; by sequence model); hel308 (Q9YFQ8; by sequence model)
- African swine fever virus (isolate Pig/Kenya/KEN-50/1950) (ASFV): Ken-084 (P0C9A4); Ken-118 (P0C9A7; by similarity); Ken-135 (P0C9B0)
- African swine fever virus (isolate Tick/Malawi/Lil 20-1/1983) (ASFV): Mal-114 (Q89425; by similarity); Mal-131 (Q89576); Mal-080 (Q8V9U2)
- African swine fever virus (isolate Tick/South Africa/Pretoriuskop Pr4/1996) (ASFV): Pret-084 (P0C9A2); Pret-118 (P0C9A5; by similarity); Pret-135 (P0C9A8)
- African swine fever virus (isolate Warthog/Namibia/Wart80/1980) (ASFV): War-082 (P0C9A3); War-116 (P0C9A6; by similarity); War-133 (P0C9A9)
- African swine fever virus (strain Badajoz 1971 Vero-adapted) (Ba71V) (ASFV): Ba71V-123 (Q65191); Ba71V-072 (Q89443); Ba71V-106 (Q89525; by similarity)
- Agrobacterium tumefaciens (strain 15955): virB11 (P0A3F9; physiological direction left-to-right; by similarity); virB4 (P0A3W1; physiological direction left-to-right; by similarity)
- Aichi virus (strain Human/A846/88/1989) (AiV) (Aichi virus (strain A846/88)): (O91464; by similarity)
- Ajellomyces capsulatus (strain G186AR / H82 / ATCC MYA-2454 / RMSCC 2432) (Darling's disease fungus) (Histoplasma capsulatum): HCBG_08711 (P53455; by similarity)
- Akkermansia muciniphila (strain ATCC BAA-835 / DSM 22959 / JCM 33894 / BCRC 81048 / CCUG 64013 / CIP 107961 / Muc): ruvB (B2UPI9; by sequence model); rho (B2UR37; by sequence model)
- Albidiferax ferrireducens (strain ATCC BAA-621 / DSM 15236 / T118) (Rhodoferax ferrireducens): ruvB (Q220I3; by sequence model)
- Alcanivorax borkumensis (strain ATCC 700651 / DSM 11573 / NCIMB 13689 / SK2): ruvB (Q0VRJ7; by sequence model)
- Aleutian mink disease parvovirus (strain G) (ADV): NS1 (P24030; by similarity)
- Aliarcobacter butzleri (strain RM4018) (Arcobacter butzleri): ruvB (A8EVP9; by sequence model)
- Aliivibrio fischeri (strain ATCC 700601 / ES114) (Vibrio fischeri): ruvB (Q5E699; by sequence model); rhlB (Q5E8U5; by sequence model)
- Aliivibrio fischeri (strain MJ11) (Vibrio fischeri): ruvB (B5FCQ2; by sequence model); rhlB (B5FF87; by sequence model)
- Aliivibrio salmonicida (strain LFI1238) (Vibrio salmonicida (strain LFI1238)): ruvB (B6EGJ4; by sequence model); rhlB (B6EPA4; by sequence model)
- Alkalilimnicola ehrlichii (strain ATCC BAA-1101 / DSM 17681 / MLHE-1): ruvB (Q0A4X0; by sequence model)
- Alkaliphilus metalliredigens (strain QYMF): ruvB (A6TQM5; by sequence model); addA (A6TVN2; by sequence model)
- Alkaliphilus oremlandii (strain OhILAs) (Clostridium oremlandii (strain OhILAs)): ruvB (A8MHI3; by sequence model); addA (A8MJ41; by sequence model)
- Alkhumra hemorrhagic fever virus (ALKV) (Alkhurma hemorrhagic fever virus): (Q91B85; by similarity)
- Allochromatium vinosum (strain ATCC 17899 / DSM 180 / NBRC 103801 / NCIMB 10441 / D) (Chromatium vinosum): rho (P52152; by sequence model)
- Alphamesonivirus 1 (isolate Aedes harrisoni/Cote d'Ivoire/C79/2004) (CAVV) (Cavally virus (isolate C79)): pp1ab (F8RL29)
- Alphavirus salmon subtype 1 (SAV1) (Salmon pancreas disease virus subtype 1): (Q8JJX1; by similarity)
- Alphavirus salmon subtype 2 (SAV2) (Sleeping disease virus): (Q8QL53; by similarity)
- Amoebophilus asiaticus (strain 5a2): ruvB (B3ER84; by sequence model)
- Anaeromyxobacter dehalogenans (strain 2CP-C): ruvB (Q2IPJ5; by sequence model)
- Anaeromyxobacter dehalogenans (strain ATCC BAA-258 / DSM 21875 / 2CP-1): ruvB (B8JF05; by sequence model)
- Anaeromyxobacter sp. (strain Fw109-5): ruvB (A7H910; by sequence model)
- Anaeromyxobacter sp. (strain K): ruvB (B4UFY1; by sequence model)
- Anaplasma marginale (strain Florida): ruvB (B9KHQ5; by sequence model)
- Anaplasma marginale (strain St. Maries): ruvB (Q5PBM1; by sequence model)
- Anaplasma phagocytophilum (strain HZ): ruvB (Q2GLG1; by sequence model)
- Ancylobacter aquaticus: gvpN (Q9RH29; by similarity)
- Anopheles gambiae (African malaria mosquito): Act5C (P84185; by similarity); Mcm6 (Q7Q0Q1; physiological direction left-to-right; by similarity); spn-E (Q7QCW2); AGAP000634 (Q7QEI1; by sequence model)
- Anoxybacillus flavithermus (strain DSM 21510 / WK1): addA (B7GM51; by sequence model)
- Anser anser anser (Western greylag goose): ACTG1 (P63256; by similarity)
- Antonospora locustae (Microsporidian parasite) (Nosema locustae): SSL2 (Q6E6J3; by similarity)
- Aotus nancymaae (Ma's night monkey): CFTR (Q07DV2; physiological direction left-to-right; by similarity)
- Aplysia californica (California sea hare): (P17304; by similarity); (Q16956; by similarity)
- Apple stem grooving virus (strain Korea) (ASGV): (Q6PLS1)
- Apple stem grooving virus (strain P-209) (ASGV): (P36309)
- Apple stem pitting virus (isolate PA66) (ASPV): ORF1 (Q64962; curator inference)
- Aquifex aeolicus (strain VF5): rho (O67031; by sequence model); rgy1 (O67037; by sequence model); rgy2 (O67226; by sequence model); recG (O67837; by similarity)
- Aromatoleum aromaticum (strain DSM 19018 / LMG 30748 / EbN1) (Azoarcus sp. (strain EbN1)): ruvB (Q5P2U7; by sequence model)
- Artemia sp. (Brine shrimp): (P18600; by similarity); (P18601; by similarity); (P18602; by similarity); (P18603; by similarity)
- Arthrobacter sp. (strain FB24): ruvB (A0JXB1; by sequence model)
- Arthrobotrys oligospora (strain ATCC 24927 / CBS 115.81 / DSM 1491) (Nematode-trapping fungus) (Didymozoophaga oligospora): PEX6 (G1X4S3; physiological direction left-to-right; by similarity); PEX1 (G1X7C7; physiological direction left-to-right; by similarity)
- Aspergillus awamori (Black koji mold): bipA (P59769; by similarity)
- Aspergillus clavatus (strain ATCC 1007 / CBS 513.65 / DSM 816 / NCTC 3887 / NRRL 1 / QM 1276 / 107): fal1 (A1C595); dbp3 (A1C5V3); dbp2 (A1C6C4); dbp9 (A1C7F7); ino80 (A1C9W6; by similarity); dbp7 (A1CB55); dbp5 (A1CFV3); ded1 (A1CH78); prp28 (A1CHL3); has1 (A1CIQ5); dhh1 (A1CJ18); chl1 (A1CJ34; by similarity); tif1 (A1CJT5); dbp8 (A1CKJ0); spb4 (A1CL59; by similarity); sub2 (A1CMQ7); rok1 (A1CNK1); drs1 (A1CNV8); prp5 (A1CQA9); rrp3 (A1CR32; by similarity); mph1 (A1CS00; by similarity); mrh4 (A1CSR1); mak5 (A1CTL8); dbp4 (A1CTZ2); dbp10 (A1CTZ6)
- Aspergillus fischeri (strain ATCC 1020 / DSM 3700 / CBS 544.65 / FGSC A1164 / JCM 1740 / NRRL 181 / WB 181) (Neosartorya fischeri): has1 (A1CW14); prp28 (A1CX72); ded1 (A1CXK7); dbp5 (A1CYG5); ino80 (A1CZE5; by similarity); fal1 (A1D071); rok1 (A1D1E3); drs1 (A1D1R8); prp5 (A1D373); rrp3 (A1D405; by similarity); mph1 (A1D4V5; by similarity); spb4 (A1D699; by similarity); dbp8 (A1D6X9); tif1 (A1D7N3); chl1 (A1D8E4; by similarity); dhh1 (A1D8G1); dbp7 (A1DE84); dbp3 (A1DG51); mrh4 (A1DGF2); dbp2 (A1DGZ7); dbp9 (A1DHV3); sub2 (A1DL85); mak5 (A1DMT9); dbp4 (A1DNF9); dbp10 (A1DNG2)
- Aspergillus fumigatus (strain ATCC MYA-4609 / CBS 101355 / FGSC A1100 / Af293) (Neosartorya fumigata): swr1 (Q4WAS9; by similarity); sub2 (Q4WCW2); fal1 (Q4WEB4); dbp3 (Q4WH83); ku80 (Q4WI96); dbp5 (Q4WIN6); rrp3 (Q4WJE9; by similarity); mph1 (Q4WKB5; by similarity); rvb2 (Q4WKH9); dbp4 (Q4WM60); mak5 (Q4WMS3); ded1 (Q4WP13); prp28 (Q4WPE9); rvb1 (Q4WPW8); has1 (Q4WQM4); rok1 (Q4WRH5); mss116 (Q4WRP2); drs1 (Q4WRV2); prp5 (Q4WT99); ino80 (Q4WTV7; by similarity); dbp7 (Q4WV71); rad5 (Q4WVM1; physiological direction left-to-right; by similarity); dhh1 (Q4WWD3); chl1 (Q4WWE9; by similarity); tif1 (Q4WX43); dbp8 (Q4WXW1); spb4 (Q4WYJ7; by similarity); dbp9 (Q4X0C2); dbp2 (Q4X195); mrh4 (Q4X1X0); dbp10 (Q8NJM2)
- Aspergillus fumigatus (strain CBS 144.89 / FGSC A1163 / CEA10) (Neosartorya fumigata): mph1 (B0XMV6; by similarity)
- Aspergillus kawachii (White koji mold) (Aspergillus awamori var. kawachi): bipA (P83617; by similarity)
- Aspergillus nidulans (strain FGSC A4 / ATCC 38163 / CBS 112.46 / NRRL 194 / M139) (Emericella nidulans): ded1 (C8V8H4); acnA (P20359; by similarity); swr1 (Q5ARK3; by similarity); sub2 (Q5ASK8); fal1 (Q5AUL4); ku70 (Q5AVC7); dbp5 (Q5AVM1); dbp3 (Q5AWA6); cdc48 (Q5AWS6; by similarity); pif1 (Q5AXT5; by sequence model); dbp9 (Q5AZA6); mrh4 (Q5AZY1); AN6010 (Q5B0C0; by similarity); dbp2 (Q5B0J9); dbp8 (Q5B3H7); ku80 (Q5B4H8); rrp3 (Q5B5E7; by similarity); spb4 (Q5B8F4; by similarity); tif1 (Q5B948); ino80 (Q5BAZ5; by similarity); rvb1 (Q5BBV9); has1 (Q5BBY1); mak5 (Q5BCI0); prp28 (Q5BCU6); prp5 (Q5BDW4); rok1 (Q5BET6); dbp4 (Q5BFU1); dbp10 (Q5BFU7); rvb2 (Q5BGK3); dbp7 (Q5BGX6); rad5 (Q5BHD6; physiological direction left-to-right; by similarity)
- Aspergillus niger: bipA (P83616; by similarity)
- Aspergillus niger (strain ATCC MYA-4892 / CBS 513.88 / FGSC A1513): mph1 (A2Q8R2; by similarity); has1 (A2Q9T6); dbp6 (A2QA23); rok1 (A2QAB5); drs1 (A2QAX7); dbp2 (A2QC74); dbp9 (A2QCW6); spb4 (A2QE29; by similarity); tif1 (A2QEN5); dbp3 (A2QFL3); ded1 (A2QI25); prp28 (A2QIL2); prp5 (A2QQA8); dbp10 (A2QRY2); dbp4 (A2QS00); dbp5 (A2QUY7); mak5 (A2QWW0); chl1 (A2QY22; by similarity); dhh1 (A2QY39); mrh4 (A2QZ71); sub2 (A2R0B5); ino80 (A2R9H9; by similarity); dbp7 (A2RA55); rrp3 (A2RB17; by similarity); dbp8 (A5AA68); fal1 (A5AAE5)
- Aspergillus oryzae (strain ATCC 42149 / RIB 40) (Yellow koji mold): ku80 (Q2MHH2); ku70 (Q2MHH4); mrh4 (Q2TZH2); dbp2 (Q2U070); prp5 (Q2U2J6); chl1 (Q2U587; by similarity); dhh1 (Q2U5A2); sub2 (Q2U6P7); act1 (Q2U7A3; by similarity); dbp5 (Q2U8K6); fal1 (Q2UAK1); spb4 (Q2UBZ5; by similarity); dbp7 (Q2UE66); dbp9 (Q2UFL0); ded1 (Q2UGK3); prp28 (Q2UH00); dbp4 (Q2UHB7); dbp10 (Q2UHC1); dbp8 (Q2UKX3); dbp3 (Q2UMH8); mak5 (Q2UMY7); rrp3 (Q2UNB7; by similarity); tif1 (Q2UPY3); drs1 (Q2UQI6); rok1 (Q2UQW3); mph1 (Q2URJ5; by similarity); mss116 (Q2UST1); ino80 (Q2UTQ9; by similarity); has1 (Q2UUN6)
- Aspergillus sojae: ku80 (Q2MHH1); ku70 (Q2MHH3)
- Aspergillus terreus (strain NIH 2624 / FGSC A1156): mrh4 (Q0C9E8); ino80 (Q0CA78; by similarity); fal1 (Q0CAS8); dhh1 (Q0CBE1); dbp5 (Q0CDT1); dbp7 (Q0CF43); sub2 (Q0CGJ9); mak5 (Q0CI35); rrp3 (Q0CIQ3; by similarity); dbp3 (Q0CL13); ded1 (Q0CLJ6); prp28 (Q0CLX0); rok1 (Q0CMB0); dbp4 (Q0CMM5); dbp10 (Q0CMM8); dbp8 (Q0CNX1); spb4 (Q0CQF3; by similarity); mph1 (Q0CWI2; by similarity); tif1 (Q0CXD0); dbp9 (Q0CY48); drs1 (Q0CZN5); has1 (Q0CZS8); prp5 (Q0D1K3)
- Atelerix albiventris (Middle-African hedgehog) (Four-toed hedgehog): CFTR (Q00PJ2; physiological direction left-to-right; by similarity)
- Ateles geoffroyi (Black-handed spider monkey) (Geoffroy's spider monkey): CFTR (Q09YK5; physiological direction left-to-right; by similarity)
- Atractaspis microlepidota microlepidota: ACTA1 (Q90X97; by similarity)
- Aura virus (AURAV): (Q86924; by similarity)
- Autographa californica nuclear polyhedrosis virus (AcMNPV): HELI (P24307)
- Avian infectious bronchitis virus (strain Beaudette CK) (IBV): rep (P0C6Y2; by similarity)
- Avian infectious bronchitis virus (strain Beaudette) (IBV): rep (P0C6Y1; by similarity)
- Avian infectious bronchitis virus (strain M41) (IBV): rep (P0C6Y3; by similarity)
- Avian papillomavirus fpv-l: E1 (P06455; by similarity)
- Azoarcus olearius: ruvB (A1K313; by sequence model)
- Azorhizobium caulinodans (strain ATCC 43989 / DSM 5975 / JCM 20966 / LMG 6465 / NBRC 14845 / NCIMB 13405 / ORS 571): ruvB (A8IMA7; by sequence model)
- Azotobacter vinelandii (strain DJ / ATCC BAA-1303): ruvB (C1DRF8; by sequence model)
- B-lymphotropic polyomavirus (LPV): (P04008; by similarity)
- BK polyomavirus (BKPyV) (Human polyomavirus 1): (P03071; by similarity)
- BK polyomavirus (strain AS) (BKPyV): (P14999; by similarity)
- Bacillus anthracis: ruvB (Q81LG9; by sequence model); spoIVA (Q81SW4; by similarity); addA (Q81TW1; by sequence model); cshA (Q81VG0; by sequence model)
- Bacillus anthracis (strain A0248): ruvB (C3P9A7; by sequence model)
- Bacillus anthracis (strain CDC 684 / NRRL 3495): ruvB (C3L6U9; by sequence model)
- Bacillus cereus (strain 03BB102): ruvB (C1ESW4; by sequence model)
- Bacillus cereus (strain AH187): ruvB (B7HQH9; by sequence model); addA (B7HZR5; by sequence model)
- Bacillus cereus (strain AH820): addA (B7JDU4; by sequence model)
- Bacillus cereus (strain ATCC 10987 / NRS 248): ruvB (P61528; by sequence model); addA (Q73C23; by sequence model); cshA (Q73EU1; by sequence model)
- Bacillus cereus (strain ATCC 14579 / DSM 31 / CCUG 7414 / JCM 2152 / NBRC 15305 / NCIMB 9373 / NCTC 2599 / NRRL B-3711): dbpA (Q814I2; by sequence model); ruvB (Q817W4; by sequence model); cshB (Q818H2; by sequence model); cshE (Q81DF9); cshC (Q81E85); addA (Q81GP9; by sequence model); cshA (Q81IT9; by sequence model)
- Bacillus cereus (strain B4264): ruvB (B7HE54; by sequence model); addA (B7HGP9; by sequence model)
- Bacillus cereus (strain G9842): ruvB (B7IIT2; by sequence model); addA (B7IL84; by sequence model)
- Bacillus cereus (strain Q1): addA (B9ITE9; by sequence model); ruvB (B9IYZ4; by sequence model)
- Bacillus cereus (strain ZK / E33L): ruvB (Q634C4; by sequence model); addA (Q63EM2; by sequence model); cshA (Q63GX5; by sequence model)
- Bacillus cytotoxicus (strain DSM 22905 / CIP 110041 / 391-98 / NVH 391-98): addA (A7GM37; by sequence model); ruvB (A7GTA2; by sequence model)
- Bacillus licheniformis (strain ATCC 14580 / DSM 13 / JCM 2505 / CCUG 7422 / NBRC 12200 / NCIMB 9375 / NCTC 10341 / NRRL NRS-1264 / Gibson 46): ruvB (Q65GP6; by sequence model); addA (Q65LJ9; by sequence model); cshA (Q65N62; by sequence model)
- Bacillus mycoides (strain KBAB4) (Bacillus weihenstephanensis): ruvB (A9VIP6; by sequence model); addA (A9VJ02; by sequence model)
- Bacillus phage B103 (Bacteriophage B103): 16 (Q37897; by similarity)
- Bacillus phage PZA (Bacteriophage PZA): 16 (P07541; by similarity)
- Bacillus pumilus (strain SAFR-032): addA (A8FBR1; by sequence model); ruvB (A8FFR2; by sequence model)
- Bacillus thuringiensis (strain Al Hakam): cshA (A0R8U6; by sequence model); addA (A0RAX7; by sequence model); ruvB (A0RJ26; by sequence model)
- Bacillus thuringiensis subsp. konkukian (strain 97-27): ruvB (Q6HDA6; by sequence model); addA (Q6HM43; by sequence model); cshA (Q6HPE6; by sequence model)
- Bacillus velezensis (strain DSM 23117 / BGSC 10A6 / LMG 26770 / FZB42) (Bacillus amyloliquefaciens subsp. plantarum): addA (A7Z368; by sequence model); ruvB (A7Z768; by sequence model)
- Bacteroides fragilis (strain YCH46): ruvB (Q650B4; by sequence model)
- Bacteroides thetaiotaomicron (strain ATCC 29148 / DSM 2079 / JCM 5827 / CCUG 10774 / NCTC 10582 / VPI-5482 / E50): ruvB (Q8A2M0; by sequence model)
- Bactrocera dorsalis (Oriental fruit fly) (Dacus dorsalis): (P45885; by similarity); (P45886; by similarity); (P45887; by similarity); (P83969; by similarity)
- Badhamia polycephala (Many-headed slime mold) (Physarum polycephalum): ARDA (P02576; by similarity); ARDD (P24263; by similarity)
- Banana bunchy top virus (isolate Autralia) (BBTV): DNA-R (Q86567)
- Banzi virus (BANV): (C8XPA8)
- Barmah forest virus (BFV): (P87515; by similarity)
- Bartonella bacilliformis (strain ATCC 35685 / KC583 / Herrer 020/F12,63): ruvB (A1UR84; by sequence model)
- Bartonella henselae (strain ATCC 49882 / DSM 28221 / CCUG 30454 / Houston 1) (Rochalimaea henselae): virD4 (Q6G2A8; physiological direction left-to-right; by similarity); ruvB (Q6G5R1; by sequence model); virB4 (Q9R2W4; physiological direction left-to-right; by similarity); virB11 (Q9RNC7; physiological direction left-to-right; by similarity)
- Bartonella quintana (strain Toulouse) (Rochalimaea quintana): ruvB (Q6FYP6; by sequence model); virD4 (Q6FYV9; physiological direction left-to-right; by similarity); virB11 (Q6FYW0; physiological direction left-to-right; by similarity); virB4 (Q6FYW7; physiological direction left-to-right; by similarity)
- Bartonella tribocorum (strain DSM 28219 / CCUG 45778 / CIP 105476 / IBS 506): ruvB (A9IYK5; by sequence model)
- Bat coronavirus 133/2005 (BtCoV) (BtCoV/133/2005): rep (P0C6W1)
- Bat coronavirus 279/2005 (BtCoV) (BtCoV/279/2005): rep (P0C6V9)
- Bat coronavirus 512/2005 (BtCoV) (BtCoV/512/2005): rep (P0C6W0)
- Bat coronavirus HKU3 (BtCoV) (SARS-like coronavirus HKU3): rep (P0C6W2)
- Bat coronavirus HKU4 (BtCoV) (BtCoV/HKU4/2004): rep (P0C6W3)
- Bat coronavirus HKU5 (BtCoV) (BtCoV/HKU5/2004): rep (P0C6W4)
- Bat coronavirus HKU9 (BtCoV) (BtCoV/HKU9): rep (P0C6W5)
- Bat coronavirus Rp3/2004 (BtCoV/Rp3/2004) (SARS-like coronavirus Rp3): rep (P0C6W6)
- Baumannia cicadellinicola subsp. Homalodisca coagulata: ruvB (Q1LTF3; by sequence model)
- Beak and feather disease virus (BFDV): Rep (Q9YUD3)
- Bebaru virus (BEBV): (H6STZ4; by similarity)
- Beet necrotic yellow vein virus (isolate Japan/S) (BNYVV): ORF1 (Q65667)
- Beet yellows virus (isolate Ukraine) (BYV) (Sugar beet yellows virus): 1a-1b (Q08534)
- Beijerinckia indica subsp. indica (strain ATCC 9039 / DSM 1715 / NCIMB 8712): ruvB (B2IBR9; by sequence model)
- Berne virus (BEV): rep (P0C6V7)
- Bifidobacterium adolescentis (strain ATCC 15703 / DSM 20083 / NCTC 11814 / E194a): ruvB (A1A1K3; by sequence model)
- Bifidobacterium longum (strain DJO10A): ruvB (B3DRY0; by sequence model)
- Bifidobacterium longum (strain NCC 2705): ruvB (Q8G6B7; by sequence model)
- Bifidobacterium longum subsp. infantis (strain ATCC 15697 / DSM 20088 / JCM 1222 / NCTC 11817 / S12): ruvB (B7GR18; by sequence model)
- Biomphalaria alexandrina (Bloodfluke planorb) (Freshwater snail): (Q964E3; by similarity)
- Biomphalaria glabrata (Bloodfluke planorb) (Freshwater snail): (P92179; by similarity)
- Biomphalaria obstructa (Bloodfluke planorb) (Freshwater snail): (Q964E1; by similarity)
- Biomphalaria pfeifferi (Bloodfluke planorb) (Freshwater snail): (Q964E2; by similarity)
- Biomphalaria tenagophila (Bloodfluke planorb) (Freshwater snail): (Q964E0; by similarity)
- Blueberry scorch virus (BBScV): ORF1 (Q65652; curator inference)
- Bluetongue virus 1 (isolate South Africa) (BTV 1): Segment-9 (Q03328; by similarity)
- Bluetongue virus 11 (isolate USA) (BTV 11): Segment-9 (P32933; by similarity)
- Bluetongue virus 13 (isolate 13B89Z) (BTV 13): Segment-9 (P0C6L1; by similarity)
- Bluetongue virus 13 (isolate USA) (BTV 13): Segment-9 (P32934; by similarity)
- Bluetongue virus 17 (isolate USA) (BTV 17): Segment-9 (P32935; by similarity)
- Bluetongue virus 2 (isolate USA) (BTV 2): Segment-9 (P33422; by similarity)
- Bombyx mori densovirus (BmDNV) (Bombyx densonucleosis virus): (P05842; by similarity)
- Bordetella avium (strain 197N): ruvB (Q2KVY2; by sequence model)
- Bordetella bronchiseptica (strain ATCC BAA-588 / NCTC 13252 / RB50) (Alcaligenes bronchisepticus): ruvB (Q7WGB3; by sequence model)
- Bordetella parapertussis (strain 12822 / ATCC BAA-587 / NCTC 13253): ruvB (Q7W4T6; by sequence model)
- Bordetella pertussis (strain Tohama I / ATCC BAA-589 / NCTC 13251): ruvB (Q7VTT6; by sequence model)
- Borrelia garinii subsp. bavariensis (strain ATCC BAA-2496 / DSM 23469 / PBi) (Borreliella bavariensis): ruvB (Q662Z0; by sequence model)
- Borrelia hermsii (strain HS1 / DAH): ruvB (B2S1L1; by sequence model)
- Borreliella afzelii (strain PKo) (Borrelia afzelii): ruvB (Q0SPE2; by sequence model)
- Bos grunniens (Wild yak) (Bos mutus grunniens): ACTB (Q0PGG4; by similarity)
- Bos taurus (Bovine): ENTPD8 (A0JND9; physiological direction left-to-right; by similarity); DDX27 (A1A4H6); MCM3 (A4FUD9; physiological direction left-to-right; by similarity); RTEL1 (A4K436; by sequence model); DDX52 (A5D7C1); AK6 (A5PJA1; by sequence model); GET3 (A5PJI5; by similarity); NLRP3 (A6QLE5; physiological direction left-to-right; by similarity); ERCC2 (A6QLJ0; by similarity); ERCC6L (A6QQR4; by similarity); AFG2B (A7YSY2; by similarity); SMARCA4 (A7Z019; physiological direction left-to-right; by similarity); SMARCAD1 (E1B7X9; physiological direction left-to-right; by similarity); ZRANB3 (E1BB03; physiological direction left-to-right; by similarity); DNA2 (E1BMP7; by similarity); ascc3 (E1BNG3; by similarity); MCM8 (E1BPX4; by similarity); ABCA4 (F1MWM0; by similarity); MCM9 (F1N2W9; by similarity); ENTPD1 (O18956; physiological direction left-to-right; by similarity); ALPL (P09487; physiological direction left-to-right; by similarity); HSPA8 (P19120; by similarity); CFTR (P35071; physiological direction left-to-right; by similarity); ACTB (P60712; by similarity); ACTA2 (P62739; by similarity); ACTG1 (P63258; by similarity); ACTA1 (P68138; by similarity); DHX36 (Q05B79; by similarity); DDX1 (Q0IIK5; physiological direction left-to-right; by similarity); MCM5 (Q0V8B7; physiological direction left-to-right; by similarity); HSPA5 (Q0VCX2; by similarity); VPS4B (Q0VD48); DHX38 (Q17R09); NTPCR (Q1LZ78; physiological direction left-to-right; by similarity); ERCC3 (Q1RMT1; by similarity); DHX9 (Q28141; by similarity); DDX47 (Q29S22); RHOT1 (Q2HJF8; physiological direction left-to-right; by similarity); MCM6 (Q2KIZ8; physiological direction left-to-right; by similarity); RAD51 (Q2KJ94; physiological direction left-to-right; by similarity); AFG3L2 (Q2KJI7; physiological direction left-to-right; by similarity); DHX30 (Q2NKY8; by similarity); CCT7 (Q2NKZ1; by similarity); DDX55 (Q2NL08; by similarity); EIF4A3 (Q2NL22; by similarity); CCT4 (Q2T9X2; by similarity); DDX25 (Q2TBP1); RUVBL2 (Q2TBU9; physiological direction left-to-right; by similarity); TCP1 (Q32L40; by similarity); G3BP1 (Q32LC7; by similarity); CHD1L (Q3B7N1; physiological direction left-to-right; by similarity); CCT6A (Q3MHL7; by similarity); DDX56 (Q3SZ40); EIF4A1 (Q3SZ54); EIF4A2 (Q3SZ65); CCT6B (Q3T084; by similarity); CCT3 (Q3T0K2; by similarity); DDX39B (Q3T147; by similarity); CCT2 (Q3ZBH0; by similarity); MCM7 (Q3ZBH9; physiological direction left-to-right; by similarity); VCP (Q3ZBT1; by similarity); DDX19A (Q3ZBV2; by similarity); ACTC1 (Q3ZC07; by similarity); SMPDL3A (Q3ZC91; physiological direction left-to-right; by similarity); HSPA9 (Q3ZCH0; physiological direction left-to-right; by similarity); CCT8 (Q3ZCI9; by similarity); LONP1 (Q59HJ6; physiological direction left-to-right; by similarity); ACTG2 (Q5E9B5; by similarity); BCS1L (Q5E9H5; physiological direction left-to-right; by similarity); RHOT2 (Q5E9M9; physiological direction left-to-right; by similarity); CLPB (Q5E9N5; by similarity); DDX4 (Q5W5U4; by similarity); HSP90AA1 (Q76LV2; by similarity); HSP90B1 (Q95M18; physiological direction left-to-right; by similarity); SMARCAL1 (Q9TTA5; physiological direction left-to-right; by similarity)
- Bos taurus papillomavirus 2 (Bovine papillomavirus 2): E1 (P11298; by sequence model)
- Bos taurus papillomavirus 4 (Bovine papillomavirus 4): E1 (P08344; by sequence model)
- Bos taurus papillomavirus 6 (Bovine papillomavirus 6): E1 (Q705F4; by sequence model)
- Botrytis cinerea (Noble rot fungus) (Botryotinia fuckeliana): actA (O13419; by similarity)
- Botrytis cinerea (strain B05.10) (Noble rot fungus) (Botryotinia fuckeliana): mph1 (A6RIS1; by similarity); tif1 (A6RJ45); prp28 (A6RJA2); spb4 (A6RMZ2; by similarity); dbp7 (A6RSH5); drs1 (A6RUH2); rrp3 (A6RW56; by similarity); prp5 (A6RW79); dhh1 (A6RY31); fal1 (A6S4N4); dbp5 (A6SBT4); dbp3 (A6SCT6); ded1 (A6SEH9); dbp8 (A6SFV4); dbp2 (A6SFW7); dbp9 (A6SNX1)
- Botrytis virus F (isolate Botrytis cinerea/New Zealand/Howitt/2001) (BotV-F): ORF1 (Q9DRA1)
- Botrytis virus X (isolate Botrytis cinerea/New Zealand/Howitt/2006) (BOTV-X): (Q6YNQ7)
- Bovine coronavirus (strain 98TXSF-110-ENT) (BCoV-ENT) (BCV): rep (P0C6W7)
- Bovine coronavirus (strain 98TXSF-110-LUN) (BCoV-LUN) (BCV): rep (P0C6W8)
- Bovine coronavirus (strain Mebus) (BCoV) (BCV): rep (P0C6W9)
- Bovine coronavirus (strain Quebec) (BCoV) (BCV): rep (P0C6X0)
- Bovine papillomavirus type 3: E1 (Q8BDD7; by sequence model)
- Bovine papillomavirus type 5: E1 (Q705G8; by sequence model)
- Bovine parvovirus 1 (BPV-1): NS1 (P07296; by similarity)
- Bovine polyomavirus (BPyV) (Bos taurus polyomavirus 1): (P24851; by similarity)
- Bovine viral diarrhea virus (isolate NADL) (BVDV) (Mucosal disease virus): (P19711)
- Bovine viral diarrhea virus (strain CP7) (BVDV) (Mucosal disease virus): (Q96662)
- Bovine viral diarrhea virus (strain SD-1) (BVDV) (Mucosal disease virus): (Q01499)
- Brachyspira hyodysenteriae (strain ATCC 49526 / WA1): ruvB (C0R250; by sequence model)
- Bradyrhizobium diazoefficiens (strain JCM 10833 / BCRC 13528 / IAM 13628 / NBRC 14792 / USDA 110): fixI (Q59207); ruvB (Q89U80; by sequence model)
- Bradyrhizobium sp. (strain BTAi1 / ATCC BAA-1182): ruvB (A5ERJ9; by sequence model)
- Bradyrhizobium sp. (strain ORS 278): ruvB (A4YMC8; by sequence model)
- Branchiostoma belcheri (Amphioxus): (Q93129; by similarity); (Q93130; by similarity)
- Branchiostoma floridae (Florida lancelet) (Amphioxus): (Q93131; by similarity); (Q93132; by similarity)
- Branchiostoma lanceolatum (Common lancelet) (Amphioxus lanceolatum): (O17502; by similarity); (O17503; by similarity)
- Breda virus 1 (BRV-1): rep (P0C6V8)
- Brevibacillus brevis (strain 47 / JCM 6285 / NBRC 100599): ruvB (C0ZAN4; by sequence model)
- Brucella abortus (strain 2308): virB4 (Q2YIT8; physiological direction left-to-right; by similarity); virB11 (Q2YJ82; physiological direction left-to-right; by similarity); ruvB (Q2YRD2; by sequence model)
- Brucella abortus (strain S19): ruvB (B2S7D9; by sequence model)
- Brucella abortus biovar 1 (strain 9-941): virB4 (P0C525; physiological direction left-to-right; by similarity); virB11 (P0C534; physiological direction left-to-right; by similarity); ruvB (Q57BH8; by sequence model)
- Brucella anthropi (strain ATCC 49188 / DSM 6882 / CCUG 24695 / JCM 21032 / LMG 3331 / NBRC 15819 / NCTC 12168 / Alc 37) (Ochrobactrum anthropi): ruvB (A6WY76; by sequence model)
- Brucella canis (strain ATCC 23365 / NCTC 10854 / RM-666): ruvB (A9M7K0; by sequence model)
- Brucella melitensis biotype 1 (strain ATCC 23456 / CCUG 17765 / NCTC 10094 / 16M): virB11 (Q8YDY9; physiological direction left-to-right; by similarity); virB4 (Q8YDZ4; physiological direction left-to-right; by similarity); ruvB (Q8YIV5; by sequence model)
- Brucella melitensis biotype 2 (strain ATCC 23457): ruvB (C0REW5; by sequence model)
- Brucella ovis (strain ATCC 25840 / 63/290 / NCTC 10512): ruvB (A5VS58; by sequence model)
- Brucella suis (strain ATCC 23445 / NCTC 10510): ruvB (A9WWH9; by sequence model)
- Brucella suis biovar 1 (strain 1330): virB11 (Q8FXK7; physiological direction left-to-right; by similarity); ruvB (Q8FZ02; by sequence model); virB4 (Q9RPY1; physiological direction left-to-right; by similarity)
- Brugia malayi (Filarial nematode worm): (P90689; by similarity)
- Buchnera aphidicola subsp. Acyrthosiphon pisum (strain APS) (Acyrthosiphon pisum symbiotic bacterium): dnaC (P57134; physiological direction left-to-right; by similarity); priA (P57220; by sequence model); mfd (P57381; by sequence model); uup (P57445; by sequence model); deaD (P57453; by sequence model); recB (P57529; by sequence model); recD (P57530; by sequence model); dnaB (P57611; by similarity); rho (P57652; by sequence model); rep (P57654; by sequence model)
- Buchnera aphidicola subsp. Baizongia pistaciae (strain Bp): rep (Q89A21; by sequence model); rho (Q89A22; by sequence model); dnaB (Q89A52; by similarity); recD (Q89AB2; by sequence model); recB (Q89AB3; by sequence model); deaD (Q89AF9; by sequence model); mfd (Q89AK2; by sequence model); dnaC (Q89B30; physiological direction left-to-right; by similarity)
- Buchnera aphidicola subsp. Schizaphis graminum (strain Sg): rep (O51889; by sequence model); rho (O51891; by sequence model); dnaB (Q8K932; by similarity); recD (Q8K9A8; by sequence model); recB (Q8K9A9; by sequence model); deaD (Q8K9H6; by sequence model); uup (Q8K9I3; by sequence model); priA (Q8KA15; by sequence model); dnaC (Q8KA79; physiological direction left-to-right; by similarity)
- Budgerigar fledgling disease virus (BFPyV) (Aves polyomavirus 1): (P13894; by similarity)
- Buggy Creek virus (BUGCV): (H6STZ6; by similarity)
- Burkholderia ambifaria (strain ATCC BAA-244 / DSM 16087 / CCUG 44356 / LMG 19182 / AMMD) (Burkholderia cepacia (strain AMMD)): ruvB (Q0BI83; by sequence model)
- Burkholderia ambifaria (strain MC40-6): ruvB (B1YTD9; by sequence model)
- Burkholderia cenocepacia (strain ATCC BAA-245 / DSM 16553 / LMG 16656 / NCTC 13227 / J2315 / CF5610) (Burkholderia cepacia (strain J2315)): ruvB (B4EES7; by sequence model)
- Burkholderia cenocepacia (strain HI2424): ruvB (A0K4L4; by sequence model)
- Burkholderia cepacia (Pseudomonas cepacia): ruvB (Q93LP2; by sequence model)
- Burkholderia lata (strain ATCC 17760 / DSM 23089 / LMG 22485 / NCIMB 9086 / R18194 / 383): ruvB (Q39JJ1; by sequence model)
- Burkholderia mallei (strain ATCC 23344): ruvB (Q62HA9; by sequence model)
- Burkholderia mallei (strain NCTC 10229): ruvB (A2S594; by sequence model)
- Burkholderia mallei (strain NCTC 10247): ruvB (A3MP72; by sequence model)
- Burkholderia mallei (strain SAVP1): ruvB (A1V064; by sequence model)
- Burkholderia multivorans (strain ATCC 17616 / 249): ruvB (A9AH73; by sequence model)
- Burkholderia orbicola (strain AU 1054): ruvB (Q1BZ36; by sequence model)
- Burkholderia orbicola (strain MC0-3): ruvB (B1JVV3; by sequence model)
- Burkholderia pseudomallei (strain 1106a): ruvB (A3NZ67; by sequence model)
- Burkholderia pseudomallei (strain 1710b): ruvB (Q3JNS5; by sequence model)
- Burkholderia pseudomallei (strain 668): ruvB (A3NDF6; by sequence model)
- Burkholderia pseudomallei (strain K96243): ruvB (Q63QX5; by sequence model)
- Burkholderia thailandensis (strain ATCC 700388 / DSM 13276 / CCUG 48851 / CIP 106301 / E264): ruvB (Q2SZ55; by sequence model)

Enzyme classification: EC 3.6.4.10, non-chaperonin molecular chaperone ATPase; EC 3.6.4.12, DNA helicase; EC 3.6.4.13, RNA helicase; EC 3.6.4.6, vesicle-fusing ATPase; EC 3.6.4.7, peroxisome-assembly ATPase; EC 5.6.2.3, DNA 5'-3' helicase; EC 5.6.2.4, DNA 3'-5' helicase; EC 5.6.2.5, RNA 5'-3' helicase; EC 5.6.2.6, RNA 3'-5' helicase
Gene Ontology function: GO:0016887 ATP hydrolysis activity
Cross-references: EcoCyc ATPASE-RXN; MetaCyc ATPASE-RXN; KEGG R00086
Comment: Possibly: RHEA:13065 part of RHEA:20988
Rhea entry RHEA:13065. (part 3 of 7)
